Left side:
- malonate [malonate(2−)] (outside): CHEBI:15792; formula C3H2O4, charge -2; SMILES O=C([O-])CC(=O)[O-]
- (S)-malate [(S)-malate(2−)] (inside): CHEBI:15589; formula C4H4O5, charge -2; SMILES O=C([O-])C[C@H](O)C(=O)[O-]
Right side:
- malonate [malonate(2−)] (inside): CHEBI:15792; formula C3H2O4, charge -2; SMILES O=C([O-])CC(=O)[O-]
- (S)-malate [(S)-malate(2−)] (outside): CHEBI:15589; formula C4H4O5, charge -2; SMILES O=C([O-])C[C@H](O)C(=O)[O-]
Reaction SMILES (left to right): O=C([O-])CC(=O)[O-].O=C([O-])C[C@H](O)C(=O)[O-]>>O=C([O-])CC(=O)[O-].O=C([O-])C[C@H](O)C(=O)[O-]
Status: approved, transport across a membrane, chemically balanced.

Enzymes curated in Swiss-Prot (4 proteins, 4 organisms):
- Caenorhabditis elegans: slc-25a10, Mitochondrial dicarboxylate carrier (G5EE96; experimental; PMID:9733776)
- Rattus norvegicus (Rat): Slc25a10, Mitochondrial dicarboxylate carrier (O89035; experimental; PMID:3355813, PMID:9733776)
- Homo sapiens (Human): SLC25A10, Mitochondrial dicarboxylate carrier (Q9UBX3; by similarity)
- Mus musculus (Mouse): Slc25a10, Mitochondrial dicarboxylate carrier (Q9QZD8; by similarity)

Literature: PMID:3355813

These participants make up RHEA:71611: malonate(out) + (S)-malate(in) = malonate(in) + (S)-malate(out)
